CHRD (Homo sapiens): relations recorded in Comparative Toxicogenomics Database
This database curates links between chemicals and genes. Its gene-to-gene pairs are inferred by rule, often only because both genes are linked to the same chemical, so the cited papers may not show a direct effect.

CHRD has its expression controlled by INS [PMID 28628672].
CHRD is affected by (+)-catechin [PMID 24763279]; 17beta-estradiol [PMID 14699072, 31614463, 35192832]; 3-isobutyl-1-methyl-7H-xanthine [PMID 28628672]; acrylamide [PMID 28959563, 32763439]; aristolochic acid A [PMID 33212167]; atrazine [PMID 22378314]; benzo[a]pyrene [PMID 27901495, 32234424]; bisphenol A [PMID 28628672]; cyclosporin A [PMID 25562108]; dexamethasone [PMID 28628672]; diazinon [PMID 22964155]; fulvestrant [PMID 31601247]; indometacin [PMID 28628672]; methotrexate [PMID 24449571]; paracetamol [PMID 29067470, 33387578]; raloxifene hydrochloride [PMID 14699072]; silicon dioxide [PMID 34973136]; tamoxifen [PMID 14699072]; triclosan [PMID 30510588].